MNXR101205: LPS2 16 0 18 0

Reaction: Diacylglycerol (homo sapiens, C16:0, C18:0) cytosol (MNXM146143) + H2O (WATER) = Mag hs 16 0 (MNXM146410) + octadecanoate (MNXM236)
Not balanced or not checked.
Compounds:
- Diacylglycerol (homo sapiens, C16:0, C18:0) cytosol (MNXM146143; biggM:dag_hs_16_0_18_0)
- H2O (WATER; mnx:WATER), H2O, charge 0, SMILES [H]O[H]
- Mag hs 16 0 (MNXM146410; biggM:mag_hs_16_0)
- octadecanoate (MNXM236; chebi:25629), C18H35O2, charge -1, SMILES CCCCCCCCCCCCCCCCCC(=O)[O-]

The same reaction in each source database:
- BiGG LPS2_16_0_18_0 (LPS2 16 0 18 0): H+ + Octadecanoate (n-C18:0) + Mag hs 16 0[c] = H2O H2O + Diacylglycerol (homo sapiens, C16:0, C18:0) cytosol
